# acid phosphatase
KEGG ortholog K01078
Symbol: PHO
EC: 3.1.3.2

## Reactions catalysed
  FMN + H2O <=> Riboflavin + Orthophosphate (R00548)
  Thiamin monophosphate + H2O <=> Thiamine + Orthophosphate (R02135)

## Pathways
  Thiamine metabolism (map00730)
  Riboflavin metabolism (map00740)
  Metabolic pathways (map01100)

## Functional classification
  Enzymes > 3. Hydrolases > 3.1  Acting on ester bonds > 3.1.3  Phosphoric-monoester hydrolases > 3.1.3.2  acid phosphatase

## Genes in model organisms
  Saccharomyces cerevisiae (budding yeast): PHO3, DIA3
  Schizosaccharomyces pombe (fission yeast): SPOM_SPBC21H7.03C, pho4, SPOM_SPBC4.06, pho1

## Cross-references
  GO: 0003993

## References
  Bajwa W et al. Structural analysis of the two tandemly repeated acid phosphatase genes in yeast. Nucleic Acids Res 12:7721-39 (1984) PMID:6093051
